Candidate Homo sapiens genes, from OCR of the figure and alias matching: CAMP

Caption: The hypothetical model of effect on ISGs exocytosis by short‐term and long‐term treatment with BBR. Upper: Under high‐glucose stimulation, short‐term treatment with BBR for β‐cells increased intracellular Ca2+ concentration through blocking KCNH6 channel, which subsequently affects ISG exocytosis. Lower: Long‐term treatment with BBR not only exerts its effects through the inhibition of KCNH6 channel but also by activating the cAMP/PKA/CREB signaling pathway. This activation leads to an upregulation of SNARE‐associated protein transcription, resulting in increased expression of Munc18‐1, Syntaxin‐1a, and VAMP2 proteins. Consequently, this enhances the capacity of ISG docking and fusion, thereby promoting ISG exocytosis
Paper: Characteristics of Berberine Effects on Insulin Exocytosis in Pancreatic β Cells. Ze‐Ju Jiang, et al. FASEB J. 2025 Jun 11;39(11). PMC12153030, F9
Pathway figure: Hypothetical model of effect on ISGs exocytosis by short‐term and long‐term treatment with BBR
